Reaction: cis-tetradec-4-enoate + ATP + CoA = diphosphate + cis-tetradec-4-enoyl-coa + AMP
Not balanced or not checked.

The same reaction in each source database:
- ModelSEED: ATP + CoA + cis-tetradec-4-enoate = PPi + AMP + cis-tetradec-4-enoyl-coa

Names: acyl coa transferase (c14:1(c5)); C14:1(C5)-COATRANSFERASE-RXN

Source identifiers: ModelSEED rxn12271
MetaNetX MNXR136857
